Organism: Mus musculus
Source: CORUM
Purification: anti bait coimmunoprecipitation
Reference: PMID 12051743

Subunits (2):
- Rab27a (RAB27A, member RAS oncogene family): Ras-related protein Rab-27A
- Sytl5 (synaptotagmin-like 5): Synaptotagmin-like protein 5

Complex: Slp5-Rab27A complex
Slp5-Rab27A complex is formed in liver but not in heart.
Functions: vesicle-mediated transport
Disease: Rab27A is involved in Griscelli syndrome (human hemophagocytic syndrome).
